Regulon: Cobalamin regulon
Organism: Shewanella sediminis HAW-EB3
Source: RegPrecise 3
Regulator type: RNA regulatory element
Size: 36 genes in 5 operons
Method: comparative genomics reconstruction; positions are relative to the first gene's start codon
Biological process: Cobalamin biosynthesis
Effector: Adenosylcobalamin
Regulator family: RF00174
Regulog: Cobalamin - Shewanellaceae

Regulated operons:
Operon cbiN-cbiM-Ssed_2094-cbiQ-cbiO
  Element: TTTTACTCTTTGAAA... at -277 (score 90)
  cbiN (Ssed_2092): Additional substrate-specific component CbiN of cobalt ECF transporter
  cbiM (Ssed_2093): Substrate-specific component CbiM of cobalt ECF transporter
  Ssed_2094: Additional component of cobalt ECF transporter
  cbiQ (Ssed_2095): Transmembrane component CbiQ of energizing module of cobalt ECF transporter
  cbiO (Ssed_2096): ATPase component CbiO of energizing module of cobalt ECF transporter
Operon cbiD-cbiC-cbiET-cbiL-cbiG-cbiK-cbiH-cbiF-cysG-cbiB-cobD
  Element: AATTTTAACATTATC... at -334 (score 112.2)
  cbiD (Ssed_2080): Cobalt-precorrin-6 synthase, anaerobic
  cbiC (Ssed_2081): Cobalt-precorrin-8x methylmutase (EC 5.4.1.2)
  cbiET (Ssed_2082): CoCobalt-precorrin-6y C5-methyltransferase (EC 2.1.1.-) / Cobalt-precorrin-6y C15-methyltransferase [decarboxylating] (EC 2.1.1.-)
  cbiL (Ssed_2083): Cobalt-precorrin-2 C20-methyltransferase (EC 2.1.1.130)
  cbiG (Ssed_2084): Cobalamin biosynthesis protein CbiG
  cbiK (Ssed_2085): Sirohydrochlorin cobaltochelatase CbiK (EC 4.99.1.3)
  cbiH (Ssed_2086): Cobalt-precorrin-3b C17-methyltransferase
  cbiF (Ssed_2087): Cobalt-precorrin-4 C11-methyltransferase (EC 2.1.1.133)
  cysG (Ssed_2088): Uroporphyrinogen-III methyltransferase (EC 2.1.1.107)
  cbiB (Ssed_2089): Adenosylcobinamide-phosphate synthase
  cobD (Ssed_2090): L-threonine 3-O-phosphate decarboxylase (EC 4.1.1.81)
Operon btuB-btuD-btuC-cobU-btuF-cobU-cobC-cobT2-cbiP-cbiA-cobS-btuR
  Element: ATATTCGCATCGACT... at -339 (score 96.5)
  btuB (Ssed_2165): Outer membrane vitamin B12 receptor BtuB
  btuD (Ssed_2164): Vitamin B12 ABC transporter, ATPase component BtuD
  btuC (Ssed_2163): Vitamin B12 ABC transporter, permease component BtuC
  cobU (Ssed_2162): Adenosylcobinamide-phosphate guanylyltransferase (EC 2.7.7.62)
  btuF (Ssed_2161): Vitamin B12 ABC transporter, B12-binding component BtuF
  cobU (Ssed_2160): Adenosylcobinamide-phosphate guanylyltransferase (EC 2.7.7.62)
  cobC (Ssed_2159): Alpha-ribazole-5'-phosphate phosphatase (EC 3.1.3.73)
  cobT2 (Ssed_2158): Predicted nicotinate-nucleotide--dimethylbenzimidazole phosphoribosyltransferase (EC 2.4.2.21)
  cbiP (Ssed_2157): Cobyric acid synthase
  cbiA (Ssed_2156): Cobyrinic acid A,C-diamide synthase
  cobS (Ssed_2155): Cobalamin synthase
  btuR (Ssed_2154): Cob(I)alamin adenosyltransferase (EC 2.5.1.17)
Operon btuB
  Element: TATGCTGTCAATCTT... at -361 (score 59)
  btuB (Ssed_3559): Outer membrane vitamin B12 receptor BtuB
Operon btuD-btuC-cobT-cobS-cobU-cbiP-btuR
  Element: GGAGAGGATCGCAAA... at -534 (score 59.1)
  btuD (Ssed_3736): Vitamin B12 ABC transporter, ATPase component BtuD
  btuC (Ssed_3735): Vitamin B12 ABC transporter, permease component BtuC
  cobT (Ssed_3734): Nicotinate-nucleotide--dimethylbenzimidazole phosphoribosyltransferase (EC 2.4.2.21)
  cobS (Ssed_3733): Cobalamin synthase
  cobU (Ssed_3732): Adenosylcobinamide-phosphate guanylyltransferase (EC 2.7.7.62)
  cbiP (Ssed_3731): Cobyric acid synthase
  btuR (Ssed_3730): Cob(I)alamin adenosyltransferase (EC 2.5.1.17)
